Mianserin
Aedes aegypti, Comparative Toxicogenomics Database, MeSH D008803

Interactions in context:
- Mianserin inhibits the reaction [Dopamine results in increased activity of DOP1R2 protein] (PMID 22292096)
- Mianserin inhibits the reaction [[Dopamine results in increased activity of DOP1R2 protein] which results in increased abundance of Cyclic AMP] (PMID 22292096)
